Decrease, Sperm count leads to decreased, Fertility
Key event relationship 3783, AOP-Wiki
Upstream event: Decrease, Sperm count
Downstream event: decreased, Fertility

Part of:
- Inhibition of CYP26B1 activity in fetal testis leading to reduced fertility (AOP 400)